Compound: (Z)-2-Methylureidoacrylate peracid
KEGG compound C20232

Properties:
- Formula: C5H8N2O4
- Exact mass: 160.0484
- Mol weight: 160.13

Reactions:
- Thymine + Reduced FMN + Oxygen <=> (Z)-2-Methylureidoacrylate peracid + FMN (R09937, EC 1.14.99.46)
- (Z)-2-Methylureidoacrylate peracid + H2O <=> (Z)-2-Methylperoxyaminoacrylate + Carbamate (R09949, EC 3.5.1.110)
- (Z)-2-Methylureidoacrylate peracid + H2O <=> (Z)-2-Methylperoxyaminoacrylate + CO2 + Ammonia (R09950, EC 3.5.1.110)

Cross-references:
- PubChem: 163311975
